Pathway: lipopolysaccharide biosynthesis
Organism: Sodalis glossinidius (strain morsitans)

Class: Bacterial outer membrane biogenesis

Member: Bifunctional polymyxin resistance protein ArnA, gene arnA (SG1843), UniProt Q2NRV7, EC 2.1.2.13, 1.1.1.305
  UDP-alpha-D-glucuronate + NAD(+) = UDP-beta-L-threo-pentopyranos-4-ulose + CO2 + NADH [RHEA:24702]
  UDP-4-amino-4-deoxy-beta-L-arabinose + (6R)-10-formyltetrahydrofolate = UDP-4-deoxy-4-formamido-beta-L-arabinose + (6S)-5,6,7,8-tetrahydrofolate + H(+) [RHEA:24706]
  Evidence for the pathway: by sequence model
Member: UDP-4-amino-4-deoxy-L-arabinose--oxoglutarate aminotransferase, gene arnB (SG1845), UniProt Q2NRV5, EC 2.6.1.87
  UDP-4-amino-4-deoxy-beta-L-arabinose + 2-oxoglutarate = UDP-beta-L-threo-pentopyranos-4-ulose + L-glutamate [RHEA:24710]
  Cofactors: pyridoxal 5'-phosphate
  Evidence for the pathway: by sequence model
Member: Undecaprenyl-phosphate 4-deoxy-4-formamido-L-arabinose transferase, gene arnC (SG1844), UniProt Q2NRV6, EC 2.4.2.53
  UDP-4-deoxy-4-formamido-beta-L-arabinose + di-trans,octa-cis-undecaprenyl phosphate = 4-deoxy-4-formamido-alpha-L-arabinopyranosyl di-trans,octa-cis-undecaprenyl phosphate + UDP [RHEA:27722]
  Location: Cell inner membrane; Multi-pass membrane protein
  Evidence for the pathway: by sequence model
Member: Probable 4-deoxy-4-formamido-L-arabinose-phosphoundecaprenol deformylase ArnD, gene arnD (SG1842), UniProt Q2NRV8, EC 3.5.1.n3
  4-deoxy-4-formamido-alpha-L-arabinopyranosyl di-trans,octa-cis-undecaprenyl phosphate + H2O = 4-amino-4-deoxy-alpha-L-arabinopyranosyl di-trans,octa-cis-undecaprenyl phosphate + formate [RHEA:27734]
  Function: Catalyzes the deformylation of 4-deoxy-4-formamido-L-arabinose-phosphoundecaprenol to 4-amino-4-deoxy-L-arabinose-phosphoundecaprenol. The modified arabinose is attached to lipid A and is required for resistance to polymyxin and cationic antimicrobial peptides.
  Evidence for the pathway: by sequence model
Member: Probable 4-amino-4-deoxy-L-arabinose-phosphoundecaprenol flippase subunit ArnE, gene arnE (SG1840), UniProt Q2NRW0
  Location: Cell inner membrane; Multi-pass membrane protein
  Function: Translocates 4-amino-4-deoxy-L-arabinose-phosphoundecaprenol (alpha-L-Ara4N-phosphoundecaprenol) from the cytoplasmic to the periplasmic side of the inner membrane.
  Evidence for the pathway: by sequence model
Member: Probable 4-amino-4-deoxy-L-arabinose-phosphoundecaprenol flippase subunit ArnF, gene arnF (SG1839), UniProt Q2NRW1
  Location: Cell inner membrane; Multi-pass membrane protein
  Function: Translocates 4-amino-4-deoxy-L-arabinose-phosphoundecaprenol (alpha-L-Ara4N-phosphoundecaprenol) from the cytoplasmic to the periplasmic side of the inner membrane.
  Evidence for the pathway: by sequence model
Member: 2-dehydro-3-deoxyphosphooctonate aldolase, gene kdsA (SG1873), UniProt Q2NRS7, EC 2.5.1.55
  D-arabinose 5-phosphate + phosphoenolpyruvate + H2O = 3-deoxy-alpha-D-manno-2-octulosonate-8-phosphate + phosphate [RHEA:14053]
  Location: Cytoplasm
  Evidence for the pathway: by sequence model
Member: 3-deoxy-manno-octulosonate cytidylyltransferase, gene kdsB (SG0998), UniProt Q2NUA2, EC 2.7.7.38
  3-deoxy-alpha-D-manno-oct-2-ulosonate + CTP = CMP-3-deoxy-beta-D-manno-octulosonate + diphosphate [RHEA:23448]
  Location: Cytoplasm
  Function: Activates KDO (a required 8-carbon sugar) for incorporation into bacterial lipopolysaccharide in Gram-negative bacteria.
  Evidence for the pathway: by sequence model
